MNXR189809: Phosphatidylinositol-4,5-bisphosphate 5-phosphatase

Reaction: 1-Phosphatidyl-1D-myo-inositol 4-phosphate (Homo sapiens) + phosphate = Phosphatidylinositol 4,5-bisphosphate (Homo sapiens) + H2O
Mass and charge balanced.
Compounds:
- 1-Phosphatidyl-1D-myo-inositol 4-phosphate (Homo sapiens) (MNXM1103886; biggM:pail4p_hs), C11H15O16P2*2, charge -3, SMILES [*]C(=O)OC[C@H](COP(=O)([O-])O[C@H]1[C@H](O)[C@@H](O)[C@H](OP(=O)([O-])[O-])[C@@H](O)[C@H]1O)OC([*])=O
- phosphate (MNXM9; chebi:43474), HO4P, charge -2, SMILES [H]OP(=O)([O-])[O-]
- Phosphatidylinositol 4,5-bisphosphate (Homo sapiens) (MNXM1106035; biggM:pail45p_hs), C11H14O19P3*2, charge -5, SMILES [*]C(=O)OC[C@H](COP(=O)([O-])O[C@@H]1[C@H](O)[C@H](O)[C@@H](OP(=O)([O-])[O-])[C@H](OP(=O)([O-])[O-])[C@H]1O)OC([*])=O
- H2O (WATER; mnx:WATER), H2O, charge 0, SMILES [H]O[H]

The same reaction in each source database:
- BiGG PI45P5P (Phosphatidylinositol-4,5-bisphosphate 5-phosphatase): Phosphate + 1-Phosphatidyl-1D-myo-inositol 4-phosphate (Homo sapiens) = H2O H2O + Phosphatidylinositol 4,5-bisphosphate (Homo sapiens)
- BiGG PI45P5Pn (Phosphatidylinositol-4,5-bisphosphate 5-phosphatase, nuclear): Phosphate + 1-Phosphatidyl-1D-myo-inositol 4-phosphate (Homo sapiens) = H2O H2O + Phosphatidylinositol 4,5-bisphosphate (Homo sapiens)
